One subsystem of OptFlux repository model iJK849, a genome-scale metabolic model of an organism that the file does not name: 3 reactions.

reaction | equation | compartment | EC | gene rule | PMID
FBPase, plastidic | f16p + H2O -> f6p + Phosphate | compartment p | - | - | -
Sedoheptulose 1,7-bisphosphate D-glyceraldehyde-3-phosphate-lyase | e4p + gp <-> sh17bp | compartment p | - | - | -
FBPase, plastidic | sh17bp + H2O -> s7p + Phosphate | compartment p | - | - | -

Subsystem: C-fixation (Rubp regeneration)